DHRS4, dehydrogenase/reductase (SDR family) member 4 (Macaca mulatta)

Lipid-related gene in the LIPID MAPS Proteome Database (LMP014017). Gene ID 714613. UniProt F7HT02.

Alternate names: dehydrogenase/reductase SDR family member 4;
Map Location: chromosome:7
KEGG pathways: Metabolic pathways; Peroxisome; Retinol metabolism
GO function: 3-keto sterol reductase activity (IEA); alcohol dehydrogenase [NAD(P)+] activity (IEA); carbonyl reductase (NADPH) activity (IEA); oxidoreductase activity, acting on NAD(P)H, quinone or similar compound as acceptor (IEA)
GO process: alcohol metabolic process (IEA); cellular ketone metabolic process (IEA); protein tetramerization (IEA); steroid metabolic process (IEA)
GO component: extracellular vesicular exosome (IEA); nuclear membrane (IEA); peroxisomal membrane (IEA)
Domains: Dehydrogenase/reductase SDR member 4-like; Glucose/ribitol dehydrogenase; NAD(P)-binding domain; Short-chain dehydrogenase/reductase SDR; Short-chain dehydrogenase/reductase, conserved site